Organism: Mycobacterium tuberculosis (strain ATCC 25618 / H37Rv)

Sub-pathway: NH(3) and pyruvate from L-alanine
Step 1 of 1: Alanine dehydrogenase, gene ald (Rv2780), UniProt P9WQB1, EC 1.4.1.1
  L-alanine + NAD(+) + H2O = pyruvate + NH4(+) + NADH + H(+) [RHEA:18405] PMID:10527947, PMID:18304579
  Cofactors: Mg(2+)
  Regulation: Inhibited by CuSO(4) and ZnCl(2).
  Location: Secreted
  Function: Catalyzes the reversible reductive amination of pyruvate to L-alanine. However, since the physiological environment of M.tuberculosis has a neutral pH, it can be assumed that the enzyme catalyzes exclusively the formation of L-alanine. May play a role in cell wall synthesis as L-alanine is an important constituent of the peptidoglycan layer.

Pathway: L-alanine degradation via dehydrogenase pathway (amino-acid degradation) in Mycobacterium tuberculosis (strain ATCC 25618 / H37Rv).
